# SahR regulon

Organism: Xanthobacter autotrophicus Py2
Source: RegPrecise 3
Regulator type: Transcription factor
Regulation mode: repressor
Size: 4 genes in 2 operons
Method: comparative genomics reconstruction; positions are relative to the first gene's start codon

Regulated operons:
Operon sahR-metF-metH
  Site: ATATAAAGATATCTTTATGT at 14 (score 7.1)
  sahR (Xaut_2830): Transcriptional regulator of methionine metabolism, ArsR family
  metF (Xaut_2831): 5,10-methylenetetrahydrofolate reductase (EC 1.5.1.20)
  metH (Xaut_2832): 5-methyltetrahydrofolate--homocysteine methyltransferase (EC 2.1.1.13)
Operon ahcY
  Site: ATATAAGCATTTCTTTATAT at -107 (score 6.1)
  ahcY (Xaut_0186): Adenosylhomocysteinase (EC 3.3.1.1)

Biological process: Methionine metabolism
Effector: S-adenosylhomocysteine
Regulator family: ArsR
Regulator locus tag: Xaut_2830
Regulog: SahR - Rhizobiales
